Reaction: an aldehyde (MNXM277) + H2O2 (MNXM732620) = Primary alcohol (MNXM730356) + O2 (MNXM735438)
Not balanced or not checked.

The same reaction in each source database:
- KEGG: Primary alcohol + Oxygen <=> Aldehyde + Hydrogen peroxide

Names: primary alcohol:oxygen oxidoreductase; alcohol oxidase
EC numbers: 1.1.3.13 (alcohol oxidase)
Source identifiers: KEGG R00637
MetaNetX MNXR147019
